CUTALP (Homo sapiens): relations recorded in Comparative Toxicogenomics Database
Pathway Commons computed the links between genes from records about chemicals. Many just mean that two genes share a chemical or a treatment in the cited papers.

CUTALP has its expression controlled by NOG [PMID 27188386].
CUTALP is affected by N,N-diethyl-m-toluamide [PMID 28991164]; aflatoxin B1 [PMID 27153756]; avobenzone [PMID 31016361]; butanal [PMID 26079696]; cisplatin [PMID 27392435]; cyclosporin A [PMID 27989131]; dorsomorphin [PMID 27188386]; fipronil [PMID 28991164]; folic acid [PMID 21867686]; leflunomide [PMID 28988120]; mercury dibromide [PMID 27188386]; methylmercury chloride [PMID 28001369]; pentanal [PMID 26079696]; phenylmercury acetate [PMID 26272509, 27188386]; silicon dioxide [PMID 25895662]; sodium arsenite [PMID 34032870]; temozolomide [PMID 31758290]; valproic acid [PMID 24935251, 25979313].